MNXR197004: reaction in the MetaNetX namespace

Reaction: 2,4,6-trioxohexanoate + H2O = Acetylpyruvate + H(+) + formate
Mass and charge balanced.
Compounds:
- 2,4,6-trioxohexanoate (MNXM1368565; seedM:cpd34356), C6H5O5, charge -1, SMILES O=CCC(O)=CC(=O)C(=O)[O-]
- H2O (WATER; mnx:WATER), H2O, charge 0, SMILES [H]O[H]
- Acetylpyruvate (MNXM1369322; seedM:cpd01443), C5H5O4, charge -1, SMILES CC(O)=CC(=O)C(=O)[O-]
- H(+) (MNXM1; mnx:PROTON), H, charge 1, SMILES [H+]
- formate (MNXM39; chebi:15740), CHO2, charge -1, SMILES [H]C(=O)[O-]
EC numbers: 3.7.1.M3

The same reaction in each source database:
- ModelSEED rxn45009: H2O + 2,4,6-trioxohexanoate = Formate + H+ + Acetylpyruvate
